Major ascorbate biosynthetic pathways in eukaryotes
Evolution of alternative biosynthetic pathways for vitamin C following plastid acquisition in photosynthetic eukaryotes. Glen Wheeler, et al. eLife. 2015;4:e06369. PMC4396506, Figure 1

The scheme depicts the three major ascorbate biosynthetic pathways found in eukaryotes (; ; ). The plant pathway (also known as the Smirnoff-Wheeler or D-mannose/l-galactose pathway) involves no inversion of the carbon chain (i.e., C1 of D-glucose becomes C1 of l-ascorbate), whereas the euglenid and animal pathways involve inversion of the carbon chain in the conversion from uronic acid to aldonolactone (i.e., C1 of D-glucose becomes C6 of l-ascorbate). Our analyses focus on enzymes with a dedicated role in ascorbate biosynthesis (shown in red): GULO—l-GulL oxidase; VTC2—GDP-l-galactose phosphorylase; VTC4—l-galactose-1-phosphate phosphatase; l-galDH—l-galactose dehydrogenase; GLDH—l-GalL dehydrogenase. The other enzymes are: PGM—phosphoglucomutase; UGP—UDP-D-glucose pyrophosphorylase; UGDH—UDP-D-glucose dehydrogenase; UGUR—UDP-glucuronidase; GlcUAR—D-glucuronate reductase; SMP30—regucalcin/lactonase; GAE—UDP-D-glucuronate-4-epimerase; GalUAR—D-galacturonate reductase. Enzyme names are not listed for steps where multiple enzymes may be involved or where specific enzymes have not been identified.DOI: http://dx.doi.org/10.7554/eLife.06369.003

Automatic matches of the figure's words to Homo sapiens gene names (unchecked): RGN, VCAN, UGDH
